Organism: Homo sapiens
Source: Wang, function

Members (5):
- AIP, APRT, ARF1, ATP8A2, CAMP

Category: Molecule